An enzyme

Reaction:
- a thioglucoside + H2O = a sugar + a thiol

Reactions in KEGG:
- Glucobrassicin + H2O <=> 3-Indoleacetonitrile + D-Glucose + Sulfate + Sulfur (R04094)
- Thioglucoside + H2O <=> Thiol + Sugar (R01237)
- Sinigrin + H2O <=> N-(Sulfonatooxy)prop-2-enimidothioate + D-Glucose (R13778)

Substrates:
- thioglucoside; H2O

Products:
- sugar; thiol

Pathways:
- Tryptophan metabolism (map00380)
- Metabolic pathways (map01100)

Name of this enzyme: thioglucosidase
EC 3.2.1.147
Class: Hydrolases > Glycosylases > Glycosidases, i.e. enzymes that hydrolyse O- and S-glycosyl compounds
Systematic name: thioglucoside glucohydrolase
Also called: myrosinase; sinigrinase; sinigrase

Comment:
- Has a wide specificity for thioglycosides.

Orthologs:
- myrosinase (K01237): Arabidopsis BGLU34, BGLU35, BGLU36, TGG2, TGG1, TGG3

History:
- EC 3.2.1.147 created 1972 as EC 3.2.3.1, transferred 2001 to EC 3.2.1.147

References:
- GOODMAN I et al. A mammalian thioglycosidase. Science 130:450-1 (1959) PMID:13675769
- Pigman WW. Action of almond emulsin on the phenyl glucosides of synthetic sugars and on beta-thiophenyl d-glucoside. J Res Nat Bur Stand 26:197-204 (1941)
